A KEGG ortholog group

Pathways:
* Biosynthesis of siderophore group nonribosomal peptides (map01053)

Functional classification:
* KEGG Orthology (KO) > Brite Hierarchies > Protein families: metabolism > Polyketide biosynthesis proteins
* Polyketide biosynthesis proteins > Nonribosomal peptide synthetase (NRPS) > Nonlinear NRPS > Mycobactin synthetase

Name of this ortholog: mycobactin peptide synthetase MbtF
KEGG ortholog K04792
Symbol: mbtF

Genes in model organisms:
* Mycobacterium tuberculosis H37Rv: mbtF

Cross-references:
* COG: COG1020
